Ubash3a (MGI:MGI:1926074)
GO-CAM causal activity model. Organism: Mus musculus.

Annotated activities:
- Ubash3a acts causally upstream of or within not collagen-activated signaling pathway (occurs in platelet) [mutant phenotype: PMID 27609517]
- Ubash3a acts causally upstream of or within not platelet aggregation [mutant phenotype: PMID 27609517]
- Ubash3a acts causally upstream of or within negative regulation of T cell receptor signaling pathway [genetic interaction: PMID 14738763]
- Ubash3a acts causally upstream of or within regulation of cytokine production [genetic interaction: PMID 14738763]